Curated chemical-gene interactions, Comparative Toxicogenomics Database
Organism: Homo sapiens

The compound binds to protein:
- TAS1R2, TAS1R3 (PMID 20302879)

Interactions in context:
- the compound binds to and results in increased activity of [TAS1R2 protein binds to TAS1R3 protein] (PMID 20302879)

Compound: Sweetening Agents (MeSH D013549)
